A biochemical reaction

Equation:
4alpha,7beta,9alpha,10beta-Tetraacetoxy-2alpha-benzoyloxy-5beta,20-epoxytax-11-en-13alpha-ol + [Reduced NADPH---hemoprotein reductase] + Oxygen <=> 4alpha,7beta,9alpha,10beta-Tetraacetoxy-2alpha-benzoyloxy-5beta,20-epoxytax-11-en-1beta,13alpha-diol + [Oxidized NADPH---hemoprotein reductase] + H2O

Substrate-product pairs:
C23274 / C23275 (RC02691)

Name of this reaction: 4alpha,7beta,9alpha,10beta-tetraacetoxy-2alpha-benzoyloxy-5beta,20-epoxytax-11-en-13alpha-ol,[reduced NADPH---hemoprotein reductase]:oxygen oxidoreductase (1beta-hydroxylating)
KEGG reaction R13840

References:
Liang F et al. Complete biosynthesis and production of paclitaxel in a plant host. Nat Chem Biol (2026) PMID:43073321
